BioModels BIOMD0000000282: Chance1952_Catalase_Mechanism

Organism: Equus caballus
Publication: PMID 14953444
Annotated as: GO:0004096, GO:0050790

This model is described in the article:
The mechanism of catalase action. II. Electric analog computer studies.
Britton Chance, David S Greenstein, Joseph Higgins, CC Yang, Arch Biochem. 1952 37:322-39. PubmedID:14953444
Summary:
An electric analog computer has been constructed for a study of the kinetics of catalase action. This computer gives results for the formation and disappearance of the catalase-hydrogen peroxide complex that are in good agreement with the experimental data. The computer study verifies an approximate method for the computation of the velocity constant for the combination of hydrogen peroxide and catalase and justifies the simple formula used previously to compute the velocity constant for the reaction of the catalase-hydrogen peroxide complex with donor molecules. Finally, the computer data show that the binding of peroxide to catalase is a practically irreversible reaction.
The reaction of the enzyme-substrate complex, p, with the electron donor, a, is bimolecular, although in the article, as a is assumed to be constant, it is modelled using an apparent rate constant consisting of the product of the rate constant, k4, and the concentration of a. In this implementation, the concentration of a is set to 1 and the value of k4 just adapted so that the product equals the values given for k4*a in the article. The specific parameter values are taken from Fig 3. The graphs do not exactly match those in the paper, this may be due to the different simulators used.

Compartments: cell (size 1) GO:0005623

Species
- enzyme E (catalase): symbol e; initial 1.36; GO:0004096; UniProt P04040 CAT; InterPro IPR002226; UniProt Q65YZ0
- substrate S (hydrogen peroxide): symbol x; initial 2; CHEBI:16240; KEGG C00027
- enzyme-substrate complex ES (catalase - hydrogen peroxide): symbol p; initial 0; CHEBI:16240; InterPro IPR002226
- product 1: symbol p1; initial 0; CHEBI:15377; CHEBI:15379
- donor AH2: symbol a; initial 0; fixed; CHEBI:15734; CHEBI:35681
- product 2: symbol p2; initial 0; CHEBI:15377; CHEBI:36586

Reactions
1. r1 (non-covalent binding): enzyme E (catalase) + substrate S (hydrogen peroxide) <=> enzyme-substrate complex ES (catalase - hydrogen peroxide)
   rate = cell * (k1 * e * x - k2 * p)
   EC 1.11.1.6
2. r2: enzyme-substrate complex ES (catalase - hydrogen peroxide) + substrate S (hydrogen peroxide) => enzyme E (catalase) + product 1
   rate = cell * k4_prime * p * x
   GO:0016491, EC 1.11.1.6
3. r3: enzyme-substrate complex ES (catalase - hydrogen peroxide) + donor AH2 => enzyme E (catalase) + product 2
   rate = cell * k4 * p * a
   GO:0016614, EC 1.11.1.6

Parameters
k1 = 11 per micromolar per second; k2 = 0 per second; k4_prime = 16.6 per micromolar per second; k4 = 0.72 per micromolar per second